Protein: Dusp1 (dual specificity phosphatase 1)
Species: Mus musculus
Database: PhosphoSitePlus regulatory sites
Protein type: EC 3.1.3.16; EC 3.1.3.48; Motility/polarity/chemotaxis; PHOSPHATASE; Protein phosphatase, dual-specificity
UniProt: P28563

Modified sites with a known effect (1):
- K57 acetylation: TIVRRRAkGAMGLEH | domain Rhodanese | function: molecular association, regulation | process: signaling pathway regulation | protein binding: P38A (induced) | note: inhibits phosphorylation of p38 and MAPK signaling | PMID 18504304
